Possible Homo sapiens genes, matched automatically to the figure's text: HMGB1, TLR4, MYD88, KRAS, TRAF6, IRAK4, STAT3, TAM, RELA, DNMT1, BRMS1

Caption: HMGB1 in the tumor microenvironment and hypothesis of HMGB1 functioning via NF-kB and epigenetic pathways. A. The release of HMGB1 in the tumor microenvironment. HMGB1 has yin-yang effects on cancer. Acute release of HMGB1 after cancer therapies promotes maturation of DCs through interaction with TLR4 and clonal expansion of tumor antigen-specific T cells and thus elicits antitumor responses. In contrast, persistent hypoxia in growing tumors leads to necrosis, causing chronic release of HMGB1, which promotes angiogenesis and tumor growth through the recruitment of macrophages (TAM) and endothelial precursor cells (EPC) and activation of local endothelial cells through RAGE signaling. The acutely and chronically released HMGB1 molecules are represented in red and black, indicating that they may be differently modified by redox or other mechanisms. This figure is modified from a figure by Srikrishna and Freeze []. B. The hypothesis of HMGB1 acting via NF-kB and epigenetic pathways to exert its long lasting effects on surviving tumor cells, immune cells and stromal cells in the tumor microenvironment. The NF-kB pathway is regulated partly via epigenetic pathways (EP) both upstream and downstream. STAT3 and NF-kB, both inflammation-regulated genes, regulate genes to promote cancer cell proliferation, survival, caner angiogenesis and metastasis. As an example to illustrate the point of role of epigenetic mechanisms, we showed that IL-6, produced and released from macrophage stimulated by HMGB1 and modulated via epigenetic mechanisms, regulates transcription of DNMT1, one of the key enzymes for DNA methylation in cancer cells. The TNF-stimulated and phosphorylated p65 binds and recruits DNMT1 to the promoter of BRMS1 gene, thus inhibits the production of BRMS1, an inhibitor of tumor metastasis.
Paper: Life after death: targeting high mobility group box 1 in emergent cancer therapies. Z Sheng Guo, et al. Am J Cancer Res. 2013;3(1):1-20. PMC3555201, F3
Pathway figure: HMGB1 in the tumor microenvironment and hypothesis of HMGB1 functioning via NF-kB and epigenetic pathways
